SynGO synapse annotation of Rps12
Organism: Mus musculus
Type: Gene Ontology causal activity model
Rationale: 18/5/2018 Pim rule: NAS_CPLX_1 rationale: Ribosomes are present in the axonal compartment (Fig.1, RL22 used as marker protein using the RiboTag mouse line; electron and fluorescence microscopy) and protein translation is shown to occur in this compartment (PMID:27321671). RS12 is a generally accepted constituent of the ribosome. No functions of RS12 are known independent from the ribosomal complex. Inference to term "ribosome (GO:0005840)" part_of "presynapse (GO:0098793)" is trivial. C_ref CC: SynGO ID #1681 ("presynaptic ribosome") P_inf CC: SynGO ID #3206 P_inf CC additional: - Distler et al.(2014), PMID:25211037, Table S1, prep:synapse Complex membership: RS12 protein is a fixed member of the 40S ribosomal subunit complex. - Shown in crystal structure (PMID:28138070, see Fig.1, name: es12) - GO annotations to "structural constituent of ribosome (GO:0003735)" (ISO and IEA). Experimental description: "In-depth protein profiling of the postsynaptic density from mouse hippocampus using data-independent acquisition proteomics."
Gene products: Rps12

Annotated activities:
1. activity of Rps12 [author statement without traceable support: PMID 25211037]
   occurs in: ribosome (part of presynapse) [PMID 25211037]